Curated chemical-gene interactions, Comparative Toxicogenomics Database
Organism: Mus musculus

Interactions in context:
- ARNT protein affects the abundance of the compound (PMID 14597763)
- CBS protein affects the abundance of the compound (PMID 23024785)
- SMPD1 protein affects the reaction [CBS protein affects the abundance of the compound] (PMID 23024785)
- [EPHX3 gene mutant form results in decreased hydrolysis of Epoxy Compounds] results in decreased abundance of [9,10,13-trihydroxy-11-octadecenoic acid binds to the compound] (PMID 33334892)
- FECH protein affects the abundance of the compound (PMID 29906468)
- the compound promotes the reaction [IGF1 protein results in decreased phosphorylation of and results in increased activity of GSK3B protein] (PMID 20696185)
- the compound promotes the reaction [IGF1 protein results in decreased phosphorylation of and results in decreased activity of MAPK1 protein] (PMID 20696185)
- the compound promotes the reaction [IGF1 protein results in decreased phosphorylation of and results in decreased activity of MAPK3 protein] (PMID 20696185)
- IGF1 protein results in decreased susceptibility to the compound (PMID 20696185)
- the compound promotes the reaction [NTF3 protein results in decreased phosphorylation of and results in decreased activity of MAPK1 protein] (PMID 20696185)
- the compound promotes the reaction [NTF3 protein results in decreased phosphorylation of and results in decreased activity of MAPK3 protein] (PMID 20696185)
- the compound results in increased phosphorylation of and results in increased activity of MAPK8 protein (PMID 20696185)
- the compound analog results in increased phosphorylation of and results in increased activity of MAPK9 protein (PMID 18270325)
- NR1I2 affects the reaction [dicyclohexyl phthalate results in increased abundance of the compound] (PMID 34851150)
- NTF3 protein results in decreased susceptibility to the compound (PMID 20696185)
- PSAP gene mutant form results in increased abundance of the compound (PMID 10399097)
- [Amitriptyline results in decreased expression of and results in decreased activity of SMPD1 protein] which results in decreased abundance of the compound (PMID 23770692)
- [Fluoxetine results in decreased expression of and results in decreased activity of SMPD1 protein] which results in decreased abundance of the compound (PMID 23770692)
- Morphine affects the reaction [SMPD1 protein affects the abundance of the compound] (PMID 22825003)
- SMPD1 protein results in increased abundance of the compound (PMID 23770692)
- Dexamethasone inhibits the reaction [TNF protein results in increased abundance of the compound] (PMID 10919278)
- TNF protein results in increased abundance of the compound (PMID 10919278)

Effects on cell and tissue processes:
- the compound analog results in increased apoptotic process, in Blood Cells, Tumor Cells, Cultured (PMID 7634330)
- the compound results in increased apoptotic process, in Osteoblasts, Cell Line (PMID 15748701)
- the compound results in increased apoptotic process, in Neuroglia, Cell Line, Tumor (PMID 10203695)
- Cycloheximide inhibits the reaction [the compound results in increased apoptotic process], in Neuroglia, Cell Line, Tumor (PMID 10203695)
- Estradiol inhibits the reaction [the compound results in increased apoptotic process], in Osteoblasts, Cell Line (PMID 15748701)
- [Nitroprusside results in increased abundance of the compound] which results in increased apoptotic process, in Osteoblasts, Cell Line (PMID 15748701)
- Raloxifene Hydrochloride inhibits the reaction [the compound results in increased apoptotic process], in Osteoblasts, Cell Line (PMID 15748701)
- [diisononyl phthalate affects ceramide metabolic process] which affects the abundance of the compound, in Liver, Plasma (PMID 33223173)
- [Paraquat affects ceramide metabolic process] which results in increased abundance of the compound, in Mesencephalon (PMID 36108500)
- SMPD1 gene mutant form inhibits the reaction [[Streptozocin affects ceramide metabolic process] which affects the abundance of the compound], in Retina, Mitochondria (PMID 32481596)
- [sodium arsenite results in increased ceramide metabolic process] which results in increased abundance of the compound, in Serum (PMID 31532247)
- [sodium arsenite results in increased ceramide metabolic process] which results in increased abundance of the compound, in Liver (PMID 31532247)
- [[TNF protein co-treated with bavachin co-treated with epimedin B] affects ceramide metabolic process] which results in increased abundance of the compound, in Liver (PMID 37866487)
- [[EPHX3 gene mutant form results in decreased hydrolysis of Epoxy Compounds] results in decreased abundance of [9,10,13-trihydroxy-11-octadecenoic acid binds to the compound]] which results in decreased establishment of skin barrier, in Skin (PMID 33334892)
- [[Dietary Fats results in increased susceptibility to A357300] which affects fatty acid metabolic process] which results in increased abundance of the compound, in Adipose Tissue, Brown (PMID 31048375)
- [[Dietary Fats results in increased susceptibility to CKD732] which affects fatty acid metabolic process] which results in increased abundance of the compound, in Adipose Tissue, Brown (PMID 31048375)
- [Ozone affects phospholipid metabolic process] which results in increased abundance of the compound, in Lung (PMID 37202362)
- Rosiglitazone inhibits the reaction [[Ozone affects phospholipid metabolic process] which results in increased abundance of the compound], in Lung (PMID 37202362)
- [ferrostatin-1 analog affects response to paracetamol] which results in increased abundance of the compound, in Liver (PMID 34401974)
- [Membrane Transport Modulators affects response to paracetamol] which results in increased abundance of the compound, in Liver (PMID 34401974)

Compound: Ceramides (MeSH D002518)
